Rsad1 (MGI:MGI:3039628)
Organism: Mus musculus
Type: Gene Ontology causal activity model

Other statements:
- Rsad1 (located in mitochondrion) [high throughput direct assay: PMID 18614015]